Automatic matches of the figure's words to Homo sapiens gene names (unchecked): TIGAR, F2, GAPDH, LDHA, LDHB, AASDH, LAT, G6PD, PHGDH, TKT, ME1, IDH2, IDH1, RHOA, HMGCR, GSS, SLC1A5

Caption: Cellular metabolic pathway involved in redox homeostasis. The major metabolic pathways that regulate redox homeostasis in ECs are as shown. Parts of metabolic pathways that take place in immune cells (e.g., those involving itaconate) are also included. Metabolic pathways that regulate redox homeostasis are limited to those involved in the production of NADPH and GSH (shown in green) and that regulate eNOS activity (shown in red). The ECs primarily utilize glycolysis (shaded in green) to obtain ATP. During this process, ECs generate pyruvate and lactate from glucose, thereby contributing to four additional pathways. The first of these, known as the PPP (shaded in yellow), includes both oxPPP and non-oxPPP pathways that contribute to antioxidant defense and nucleotide synthesis, respectively. Second, 1C metabolism (shaded in gray) contributes to protein and nucleotide methylation. Third, the hexosamine pathway (shaded in blue) uses F6P to promote protein glycosylation and synthesis of the luminal glycocalyx. Finally, after glycolysis, pyruvate can enter the mitochondria where it is converted to acetyl-CoA and can then enter the TCA cycle (shown in purple). NADPH is essential not only for antioxidant defense pathways, including the PRX/TRX and GPX/GSH systems that mitigate ROS-related cellular damage, but it is also necessary for the generation of NO• (a cofactor for NOS) and O2•− (a cofactor of the NOX enzymes). The major metabolic pathways that generate NADPH include oxPPP, ME1, 1C metabolism, IDH1/2, glutamine metabolism, and CPT1-mediated FAO. De novo synthesis of the antioxidant, GSH (shown in green) involves CySS import into the cell via the CySS/glutamate transporter (xCT), cysteine generated from methionine via the transsulfuration pathway, and glutamine metabolism. Cysteine is also involved in the synthesis of the gaseous transmitter, H2S. The primary metabolic pathways contributing to coupled and uncoupled eNOS include the ornithine cycle (shaded in pink), the mevalonate pathway (shaded in pale blue), and 1C metabolism (via BH4). Lastly, itaconate synthesized from aconitate in activated macrophages via the actions of IRG1 inhibits the activity of SDH. This inhibits ROS generation by RET at complex I. CPT1, carnitine palmitoyltransferase-1; CySS, cystine; EC, endothelial cell; eNOS, endothelial NOS; FAO, fatty acid oxidation; H2S, hydrogen sulfide; IRG1, immune-responsive gene 1; LDH, lactate dehydrogenase; oxPPP, oxidative PPP; xCT, the cystine/glutamate antiporter SLC7A11. Color images are available online.
Paper: Interplay Between Reactive Oxygen/Reactive Nitrogen Species and Metabolism in Vascular Biology and Disease. Masuko Ushio-Fukai, et al. Antioxid Redox Signal.  June 1, 2021;34(16):1319-1354. PMC8418449, F4
Pathway figure: Interplay Between Reactive Oxygen/Reactive Nitrogen Species and Metabolism in Vascular Biology and Disease
